MNXR174640: Mg2+-ATPase

Reaction: H(+) (MNXM1) [side 1] + PE(20:0/18:3(9Z,12Z,15Z)) (MNXM32596) [side 2] + ADP (MNXM40333) [side 1] + phosphate (MNXM9) [side 1] = PE(20:0/18:3(9Z,12Z,15Z)) (MNXM32596) [side 1] + ATP (MNXM3) [side 1] + H2O (WATER) [side 1]
Mass and charge balanced. Transport between compartments.
EC numbers: 3.6.3.1 (Transferred entry: 7.6.2.1)

The same reaction in each source database:
- ModelSEED rxn18313 (Mg2+-ATPase; 3.6.3.1-RXN.ce.metaexp.CPD-8385_CPD-8385; ATP phosphohydrolase (phospholipid-flipping); aminophospholipid-transporting ATPase; flippase; phospholipid-translocating ATPase): H2O [inside] + ATP [inside] + 1-20:0-2-18:3-phosphatidylethanolamine [inside] = ADP [inside] + Phosphate [inside] + H+ [inside] + 1-20:0-2-18:3-phosphatidylethanolamine [outside]
